4-cresol
Mus musculus, Comparative Toxicogenomics Database, MeSH C032538

4-cresol results in increased expression of mRNA:
- Mir139, Mir182, Mir186, Mir188, Mir190b, Mir204, Mir20a, Mir24-1, Mir26a-2, Mir3085, Mir3086, Mir3095, Mir324, Mir331, Mir380, Mir410, Mir466o, Mir488, Mir494, Mir5100, Mir541, Mir543, Mir6540, Mir702, Mir7068, Mir7081, Mir7237, Mir742, Mir7654, Mir877 (PMID 32105654)

4-cresol results in decreased expression of mRNA:
- Mir144, Mir196a-1, Mir196b, Mir200b, Mir2137, Mir219a-2, Mir302c, Mir3058, Mir3061, Mir3068, Mir3091, Mir3102, Mir3109, Mir344b, Mir3569, Mir471, Mir501, Mir539, Mir542, Mir574, Mir669l, Mir6933, Mir6944, Mir6996, Mir7021, Mir7648, Mir7654, Mir8106, Mir883a (PMID 32105654)
